Relations of Homo sapiens RGS17 in Comparative Toxicogenomics Database, through Pathway Commons
Pathway Commons computed the links between genes from records about chemicals. Many just mean that two genes share a chemical or a treatment in the cited papers.

RGS17 has its expression controlled by NOG [PMID 27188386]; TGFB1 [PMID 30165855].
RGS17 is affected by 17beta-estradiol [PMID 30165855]; 2-palmitoylglycerol [PMID 37199045]; Aflatoxin B2 alpha [PMID 30157460]; Arsenic [PMID 25304211]; N(alpha)-methyl-L-tryptophan [PMID 31054353]; Resveratrol [PMID 23557933]; all-trans-retinoic acid [PMID 20488242, 21934132]; aristolochic acid A [PMID 33212167]; benzo[a]pyrene [PMID 27901495, 30157460]; cadmium dichloride [PMID 26472689]; calcitriol [PMID 21592394]; cisplatin [PMID 21044322, 27392435]; diazinon [PMID 22964155]; dorsomorphin [PMID 27188386]; fonofos [PMID 22847954]; fulvestrant [PMID 31601247]; hydroquinone [PMID 31256213]; isobutanol [PMID 29432896]; parathion [PMID 22847954]; phenylmercury acetate [PMID 26272509, 27188386]; silicon dioxide [PMID 25351596]; temozolomide [PMID 31758290]; terbufos [PMID 22847954]; testosterone [PMID 21592394]; trichostatin A [PMID 24935251].
RGS17 is affected by valproic acid [PMID 24935251, 25979313, 29154799].